Relations of Homo sapiens RSBN1 in Comparative Toxicogenomics Database, through Pathway Commons
Gene-to-gene relations here were derived automatically, often by joining two papers through a shared chemical. They need not mean that one gene acts on the other.

RSBN1 has its expression controlled by NOG [PMID 27188386].
RSBN1 has its state changed by OGA.
RSBN1 is affected by 2-methylcholine [PMID 21179406]; CGP 52608 [PMID 28238834]; FR900359 [PMID 37730182]; N(alpha)-methyl-L-tryptophan [PMID 31054353]; aristolochic acid A [PMID 33212167]; atrazine [PMID 22378314]; benzo[a]pyrene [PMID 27901495]; benzo[a]pyrene diol epoxide I [PMID 20018196]; bisphenol A [PMID 25181051, 30816183, 32528016, 33296240, 36232920]; dorsomorphin [PMID 27188386]; doxorubicin [PMID 29803840]; enzyme inhibitor [PMID 23301498]; ethyl methanesulfonate [PMID 23649840]; formaldehyde [PMID 20655997, 23649840]; hydroquinone O-beta-D-glucopyranoside [PMID 17103032]; kojic acid [PMID 16595896]; methyl methanesulfonate [PMID 23649840]; p-chloromercuribenzoic acid [PMID 26272509, 27188386]; phenylmercury acetate [PMID 26272509, 27188386]; sunitinib [PMID 31533062]; trichostatin A [PMID 24935251]; urethane [PMID 28818685]; valproic acid [PMID 23179753, 27188386, 28001369, 29154799]; vorinostat [PMID 27188386].
RSBN1 is in a complex with RORA.